Schematic models of de novo syntheses of amino acids derived from [U-13C6]glucose
Characterization of Central Carbon Metabolism of Streptococcus pneumoniae by Isotopologue Profiling. Tobias Härtel, et al. J Biol Chem. 2012 Feb 3;287(6):4260-4274. PMC3281726, F3

Schematic models of de novo syntheses of amino acids derived from [U-13C6]glucose. A, model of the de novo synthesis of alanine, aspartate, and threonine. B, model of the de novo synthesis of aromatic acids by the shikimate pathway. Multiple 13C labeling is indicated by orange bars connecting 13C-labeled atoms in a given molecule. Amino acids shown in red boxes indicate 13C-enriched amino acids, and the blue box indicates uptake of the amino acid from the medium. The relative contributions in % of the isotopomer groups comprising different numbers of 13C-labeled atoms, as determined by mass spectrometry (M+0, M+3, and M+9), are given. Tryptophan is not detectable by the applied GC/MS method. The abbreviations used are as follows: E-4P, erythrose 4-phosphate; Pyr, pyruvate; OAA, oxaloacetate; α-KG, α-ketoglutarate; aspC, aspartate aminotransferase (SPD_1373 (EC 2.6.1.1)); aroC, chorismate synthase (SPD_1208 (EC 4.2.3.5)); ppc, phosphoenolpyruvate carboxylase (SPD_0953 (EC 4.1.1.31)); zwf, glucose-6-phosphate dehydrogenase (SPD_1100 (EC 1.1.1.49)).
